Reaction: 3-(imidazol-5-yl)pyruvate + H(+) + NADPH = NADP(+) + (S)-3-(imidazol-5-yl)lactate
Mass and charge balanced.

The same reaction in each source database:
- KEGG: (S)-3-(Imidazol-5-yl)lactate + NADP+ <=> Imidazol-5-yl-pyruvate + NADPH + H+
- Rhea: (S)-3-(imidazol-5-yl)lactate + NADP(+) = 3-(imidazol-5-yl)pyruvate + NADPH + H(+)
- ModelSEED: NADP + (S)-3-(Imidazol-5-yl)lactate = NADPH + 2 H+ + Imidazole pyruvate
- ModelSEED: NADP + Imidazole lactate = NADPH + 2 H+ + Imidazole pyruvate

Names: (S)-3-(imidazol-5-yl)lactate:NADP+ oxidoreductase; (S)-3-(Imidazol-5-yl)lactate:NADP+ oxidoreductase; R04186; imidazol-5-yl lactate dehydrogenase; (S)-3-(imidazol-5-yl)lactate:NAD(P)+ oxidoreductase; 3-(imidazol-5-yl)lactate dehydrogenase; IMILACTDEHYDROG-RXN.c.metaexp.NADP_NADPH; IMILACTDEHYDROG-RXN.e.metaexp.NADP_NADPH
EC numbers: 1.1.1.111 (3-(imidazol-5-yl)lactate dehydrogenase)
Source identifiers: KEGG R04186, Rhea 12040, ModelSEED rxn02924, ModelSEED rxn36748, ModelSEED rxn36749
MetaNetX MNXR148592
